Cidea: innate immunity interactions
Curated in InnateDB. Organism: Mus musculus.

- Med1 interacts with Cidea (physical association; Cidea dna). chromatin immunoprecipitation assay, brown adipose tissue, PMID 25644604